Ammonium Sulfate
Rattus norvegicus, Comparative Toxicogenomics Database, MeSH D000645

Interactions in context:
- [Hydrogen Peroxide co-treated with Ammonium Sulfate] promotes the reaction [[Lipopolysaccharides co-treated with IFNG] results in increased expression of HMOX1] (PMID 15035594)
- [Hydrogen Peroxide co-treated with Ammonium Sulfate] results in increased expression of TNF (PMID 15035594)
